an N-(2R-hydroxy-very-long-chain fatty acyl)-(R)-4-hydroxysphingoid base (cpd39013) in ModelSEED biochemistry

formula C6H11NO5R2, charge 0; SMILES *C(=O)C(O)N[C@@H](CO)[C@H](O)[C@@H](*)O

ChEBI 155886

Formed in:
- O2 + 2 H+ + an N-(1,2 saturated very-long-chain fatty acyl)-(R)-4-hydroxysphingoid base + 2 Fe(II)-[cytochrome b5] <=> H2O + an N-(2R-hydroxy-very-long-chain fatty acyl)-(R)-4-hydroxysphingoid base + 2 Fe(III)-[cytochrome b5] (rxn55708)
Consumed in:
- L-1-phosphatidyl-inositols + an N-(2R-hydroxy-very-long-chain fatty acyl)-(R)-4-hydroxysphingoid base <=> a 1D-myo-inositol-1-phospho-N-[(R)-2-hydroxy-very-long-chain fatty acyl]-(R)-4-hydroxysphingoid base + a 1,2-diacyl-sn-glycerol (rxn55709)